Low-density lipoprotein receptor (gene LDLR, UniProt P01130, HMDBP02065, locus 19p13.3); also called LDL receptor

Organism: Homo sapiens
Type: enzyme
Location: Cell membrane; Endomembrane system; Membrane; Single-pass type I membrane protein; Single-pass type I membrane protein; Single-pass type I membrane protein; clathrin-coated pit
General function: Involved in calcium ion binding
Specific function: Binds LDL, the major cholesterol-carrying lipoprotein of plasma, and transports it into cells by endocytosis. In order to be internalized, the receptor-ligand complexes must first cluster into clathrin-coated pits. In case of HIV-1 infection, functions as a receptor for extracellular Tat in neurons, mediating its internalization in uninfected cells
Domains: EGF_CA (PF07645), Ldl_recept_a (PF00057), Ldl_recept_b (PF00058)

Associated metabolites
Porfimer (PMID 1531856, 7661580, 7994588, 2945739, 1450993); D-Mannose (PMID 17139284, 17016423)

Gene Ontology
Component: membrane; cell part
Function: calcium ion binding; cation binding; metal ion binding; binding; ion binding

References
PMID 19159218, PMID 15489334, PMID 15592455, PMID 16335952, PMID 19534553, PMID 10391209, PMID 17389395, PMID 12754519, PMID 6091915, PMID 2988123, PMID 8127891, PMID 3005267, PMID 3104336, PMID 11100124, PMID 12221107, PMID 12944399, PMID 12615904, PMID 14739284, PMID 19520913, PMID 7603991, PMID 7578052, PMID 9262405, PMID 10933493, PMID 12459547, PMID 1301956, PMID 9016531, PMID 3263645, PMID 2569482, PMID 3955657, PMID 8347689, PMID 2318961, PMID 1446662, PMID 1867200, PMID 8462973, PMID 8168830, PMID 2726768, PMID 1464748, PMID 7573037, PMID 7583548, PMID 7550239, PMID 7635461, PMID 7635482, PMID 7649546, PMID 7649549, PMID 8740918, PMID 8664907, PMID 9026534, PMID 9254862, PMID 9143924, PMID 9259195, PMID 9104431, PMID 9654205, PMID 9452094, PMID 9452095, PMID 9452118, PMID 10206683, PMID 10660340, PMID 9852677, PMID 9678702, PMID 10422803, PMID 10090484, PMID 10447263, PMID 10978268, PMID 10980548, PMID 10882754, PMID 11298688, PMID 17142622, PMID 19319977